Rap1gap2: innate immunity interactions
Curated in InnateDB. Organism: Mus musculus.

Tal1 interacts with Rap1gap2 (physical association; Rap1gap2 dna). chromatin immunoprecipitation assay, hematopoietic progenitor cell, hematopoietic cell line, PMID 19346495